Wen-pi-tang-Hab-Wu-ling-san
Mus musculus, Comparative Toxicogenomics Database, MeSH C521629

Wen-pi-tang-Hab-Wu-ling-san affects the expression of protein:
- Acta2, Cat, Ly6g, Mpo (PMID 19913069)
- Sod1, Sod2 (PMID 18570213)

Wen-pi-tang-Hab-Wu-ling-san results in decreased phosphorylation of protein:
- Mapk1, Mapk3, Mapk8, Mapk9 (PMID 18570213)

Wen-pi-tang-Hab-Wu-ling-san affects the phosphorylation of protein:
- Smad2, Smad3 (PMID 19913069)
